Pathway: terpenoid biosynthesis
Organism: Talaromyces wortmannii (Penicillium wortmannii)

Class: Secondary metabolite biosynthesis

Member: Cytochrome P450 monooxygenase astA, gene astA, UniProt A0A3Q9FEJ4, EC 1.-.-.-
  asperterpenoid A + reduced [NADPH--hemoprotein reductase] + O2 => asperterpenoid C + oxidized [NADPH--hemoprotein reductase] + H2O + H(+) [RHEA:66844] PMID:30548032
  Cofactors: heme
  Location: Membrane; Single-pass membrane protein
  Evidence for the pathway: experimental (PMID:30548032)
Member: Cytochrome P450 monooxygenase astB, gene astB, UniProt A0A3S9NM20, EC 1.-.-.-
  preasperterpenoid A + 4 reduced [NADPH--hemoprotein reductase] + 4 O2 => asperterpenoid A + 4 oxidized [NADPH--hemoprotein reductase] + 5 H2O + 5 H(+) [RHEA:66836] PMID:30548032
  asperterpenoid A + 2 reduced [NADPH--hemoprotein reductase] + 2 O2 => asperterpenoid B + 2 oxidized [NADPH--hemoprotein reductase] + 3 H2O + 3 H(+) [RHEA:66840] PMID:30548032
  Cofactors: heme
  Location: Membrane; Single-pass membrane protein
  Function: Cytochrome P450 monooxygenase; part of the gene cluster that mediates the biosynthesis of the asperterpenoids, sesterterpenes that exhibit anti-tuberculosis activity (PubMed:30548032). The first step of the pathway is performed by the sesterterpene synthase astC that possesses both prenyl transferase and terpene cyclase activity, converting isopentenyl diphosphate and dimethylallyl diphosphate into geranylfarnesyl diphosphate (GFPP) and further converting GFPP into preasperterpenoid A, respectively (PubMed:30548032). The cytochrome P450 monooxygenase astB then dually oxidizes preasperterpenoid A to produce asperterpenoid A along with a minor product, asperterpenoid B (PubMed:30548032). Finally, the cytochrome P450 monooxygenase astA converts asperterpenoid A into asperterpenoid C (PubMed:30548032).
  Evidence for the pathway: experimental (PMID:30548032)
Member: Bifunctional sesterterpene synthase astC, gene astC, UniProt A0A3Q9FFM1, EC 4.2.3.-
  (2E,6E,10E,14E)-geranylfarnesyl diphosphate => preasperterpenoid A + diphosphate [RHEA:66832] PMID:30548032
  Cofactors: Mg(2+)
  Function: Bifunctional sesterterpene synthase; part of the gene cluster that mediates the biosynthesis of the asperterpenoids, sesterterpenes that exhibit anti-tuberculosis activity (PubMed:30548032). The first step of the pathway is performed by the sesterterpene synthase astC that possesses both prenyl transferase and terpene cyclase activity, converting isopentenyl diphosphate and dimethylallyl diphosphate into geranylfarnesyl diphosphate (GFPP) and further converting GFPP into preasperterpenoid A, respectively (PubMed:30548032). The cytochrome P450 monooxygenase astB then dually oxidizes preasperterpenoid A to produce asperterpenoid A along with a minor product, asperterpenoid B (PubMed:30548032). Finally, the cytochrome P450 monooxygenase astA converts asperterpenoid A into asperterpenoid C (PubMed:30548032).
  Evidence for the pathway: experimental (PMID:30548032)
